MNXR166476: sirohydrochlorin cobaltochelatase

Reaction: precorrin-2 (MNXM1372006) + Co(2+) (MNXM90960) = 3 H(+) (MNXM1) + Co-precorrin-2 (MNXM728344)
Mass and charge balanced.
Compounds:
- precorrin-2 (MNXM1372006; chebi:58827), C42H41N4O16, charge -7, SMILES C[C@@]1(CC(=O)[O-])/C2=C/C3=C(CC(=O)[O-])C(CCC(=O)[O-])=C(CC4=C(CCC(=O)[O-])C(CC(=O)[O-])=C(/C=C5\[NH2+]/C(=C\C(=N2)[C@H]1CCC(=O)[O-])[C@@](C)(CC(=O)[O-])[C@@H]5CCC(=O)[O-])N4)N3
- Co(2+) (MNXM90960; chebi:48828), Co, charge 2, SMILES [Co+2]
- H(+) (MNXM1; mnx:PROTON), H, charge 1, SMILES [H+]
- Co-precorrin-2 (MNXM728344; chebi:60053), C42H38CoN4O16, charge -8, SMILES CC1(CC(=O)[O-])C2=CC3=C(CC(=O)[O-])C(CCC(=O)[O-])=C4CC5=C(CCC(=O)[O-])C(CC(=O)[O-])C6=[N+]5[Co-2]5(N7C(=C6)[C@@H](CCC(=O)[O-])[C@](C)(CC(=O)[O-])C7=CC(=[N+]25)C1CCC(=O)[O-])N34
EC numbers: 4.99.1.3 (sirohydrochlorin cobaltochelatase)

The same reaction in each source database:
- Rhea 26269: Co-precorrin-2 + 3 H(+) = precorrin-2 + Co(2+)
